Lesiczka2024 - Genome-scale Metabolic Model Midichloria mitochondrii (BioModels MODEL2404170001): Reactions with no subsystem (part 1 of 3)
Organism: Candidatus Midichloria mitochondrii
376 reactions and 102 genes.

1. 3 Hydroxyacyl ACPCoA Transacylase (3HAACOAT80)
   (R)-3-Hydroxyoctanoyl-[acyl-carrier protein] + Coenzyme A <-> Acyl carrier protein + (R)-Hydroxyoctanoyl-CoA  (cytosol)
   MetaNetX MNXR94875

2. Acyl-[acyl-carrier-protein] synthetase  (n-C14:1) (AACPS2), EC 6.2.1.20
   Acyl carrier protein + ATP + Tetradecenoate (n-C14:1) -> AMP + Diphosphate + Cis-tetradec-7-enoyl-[acyl-carrier protein] (n-C14:1)  (cytosol)
   Genes: Ir9_Mm_00993
   MetaNetX MNXR95141

3. Acyl-(acyl carrier protein):phosphate acyltransferase (C14:1) (ACPPAT141)
   H+ + Phosphate + Cis-tetradec-7-enoyl-[acyl-carrier protein] (n-C14:1) -> Acyl carrier protein + Tetradecanoyl-phosphate (n-C14:1)  (cytosol)
   Genes: Ir9_Mm_00993 and Ir9_Mm_01118
   MetaNetX MNXR95397

4. Acyl-[acyl-carrier-protein] synthetase  (n-C16:1) (AACPS4)
   Acyl carrier protein + ATP + Hexadecenoate (n-C16:1) -> AMP + Cis-hexadec-9-enoyl-[acyl-carrier protein] (n-C16:1) + Diphosphate  (cytosol)
   Genes: Ir9_Mm_00993
   MetaNetX MNXR95143

5. Acyl-(acyl carrier protein):phosphate acyltransferase (C16:1) (ACPPAT161)
   H+ + Cis-hexadec-9-enoyl-[acyl-carrier protein] (n-C16:1) + Phosphate -> Acyl carrier protein + Hexadecanoyl-phosphate (n-C16:1)  (cytosol)
   Genes: Ir9_Mm_00993 and Ir9_Mm_01118
   MetaNetX MNXR95399

6. Acyl-[acyl-carrier-protein] synthetase  (n-C12:0) (AACPS7), EC 6.2.1.
   Acyl carrier protein + ATP + Dodecanoate (n-C12:0) -> AMP + Dodecanoyl-ACP (n-C12:0ACP) + Diphosphate  (cytosol)
   Genes: Ir9_Mm_00993
   MetaNetX MNXR95146

7. Acyl-(acyl carrier protein):phosphate acyltransferase (C12:0) (ACPPAT120)
   Dodecanoyl-ACP (n-C12:0ACP) + H+ + Phosphate -> Acyl carrier protein + Dodecanoly-phosphate (n-C12:0)  (cytosol)
   Genes: Ir9_Mm_00993 and Ir9_Mm_01118
   MetaNetX MNXR95395

8. Acyl-[acyl-carrier-protein] synthetase  (n-C8:0) (AACPS9), EC 6.2.1.
   Acyl carrier protein + ATP + Octanoate (n-C8:0) -> AMP + Octanoyl-ACP (n-C8:0ACP) + Diphosphate  (cytosol)
   Genes: Ir9_Mm_00993
   MetaNetX MNXR95148

9. Fatty-acyl-ACP hydrolase (FA80ACPHi), EC 3.1.2.21
   H2O + Octanoyl-ACP (n-C8:0ACP) -> Acyl carrier protein + H+ + Octanoate (n-C8:0)  (cytosol)
   MetaNetX MNXR99125

10. Fatty-acid--CoA ligase (octanoate) (FACOAL80), EC 6.2.1.3
   ATP + Coenzyme A + Octanoate (n-C8:0) -> AMP + Octanoyl-CoA (n-C8:0CoA) + Diphosphate  (cytosol)
   Rhea 33631, 33632; MetaNetX MNXR99205

11. Fatty acid synthase  n C100 (FAS100), EC 2.3.1.85
   3 H+ + Malonyl CoA + 2 Nicotinamide adenine dinucleotide phosphate - reduced + Octanoate (n-C8:0) -> CO2 + Coenzyme A + Decanoate (n-C10:0) + H2O + 2 Nicotinamide adenine dinucleotide phosphate  (cytosol)
   Genes: Ir9_Mm_01356
   MetaNetX MNXR99382

12. Fatty acid synthase  n C120 (FAS120), EC 2.3.1.85
   Decanoate (n-C10:0) + 3 H+ + Malonyl CoA + 2 Nicotinamide adenine dinucleotide phosphate - reduced -> CO2 + Coenzyme A + Dodecanoate (n-C12:0) + H2O + 2 Nicotinamide adenine dinucleotide phosphate  (cytosol)
   Genes: Ir9_Mm_01356
   MetaNetX MNXR99386

13. Fatty acid synthase  n C140 (FAS140), EC 2.3.1.85
   Dodecanoate (n-C12:0) + 3 H+ + Malonyl CoA + 2 Nicotinamide adenine dinucleotide phosphate - reduced -> CO2 + Coenzyme A + H2O + 2 Nicotinamide adenine dinucleotide phosphate + Tetradecanoate (n-C14:0)  (cytosol)
   Genes: Ir9_Mm_01356
   MetaNetX MNXR99390

14. 2-acyl-glycerophospho-ethanolamine acyltransferase (n-C14:0) (2AGPEAT140)
   2-Acyl-sn-glycero-3-phosphoethanolamine (n-C14:0) + ATP + Tetradecanoate (n-C14:0) -> AMP + Phosphatidylethanolamine (ditetradecanoyl, n-C14:0) + Diphosphate  (cytosol)
   MetaNetX MNXR94758

15. Fatty acid synthase  n C160 (FAS160), EC 2.3.1.85
   3 H+ + Malonyl CoA + 2 Nicotinamide adenine dinucleotide phosphate - reduced + Tetradecanoate (n-C14:0) -> CO2 + Coenzyme A + H2O + Hexadecanoate (n-C16:0) + 2 Nicotinamide adenine dinucleotide phosphate  (cytosol)
   Genes: Ir9_Mm_01356
   MetaNetX MNXR99396

16. 2-acyl-glycerophospho-ethanolamine acyltransferase (n-C16:0) (2AGPEAT160), EC 2.3.1.40
   2-Acyl-sn-glycero-3-phosphoethanolamine (n-C16:0) + ATP + Hexadecanoate (n-C16:0) -> AMP + Phosphatidylethanolamine (dihexadecanoyl, n-C16:0) + Diphosphate  (cytosol)
   MetaNetX MNXR94760

17. Fatty acid synthase  n C180 (FAS180), EC 2.3.1.85
   3 H+ + Hexadecanoate (n-C16:0) + Malonyl CoA + 2 Nicotinamide adenine dinucleotide phosphate - reduced -> CO2 + Coenzyme A + H2O + 2 Nicotinamide adenine dinucleotide phosphate + Octadecanoate (n-C18:0)  (cytosol)
   Genes: Ir9_Mm_01356
   MetaNetX MNXR99402

18. 2-acyl-glycerophospho-ethanolamine acyltransferase (n-C18:0) (2AGPEAT180), EC 2.3.1.40
   2-Acyl-sn-glycero-3-phosphoethanolamine (n-C18:0) + ATP + Octadecanoate (n-C18:0) -> AMP + Phosphatidylethanolamine (dioctadecanoyl, n-C18:0) + Diphosphate  (cytosol)
   MetaNetX MNXR94762

19. Fatty acid  CoA ligase  octadecanoate (FACOAL180), EC 6.2.1.3
   ATP + Coenzyme A + Octadecanoate (n-C18:0) -> AMP + Diphosphate + Stearoyl-CoA (n-C18:0CoA)  (cytosol)
   Rhea 33615, 33616; MetaNetX MNXR99164

20. Stearoyl CoA desaturase  n C180CoA   n C181CoA (DESAT18), EC 1.14.19.1
   H+ + Nicotinamide adenine dinucleotide phosphate - reduced + O2 + Stearoyl-CoA (n-C18:0CoA) -> 2 H2O + Nicotinamide adenine dinucleotide phosphate + Octadecenoyl-CoA (n-C18:1CoA)  (cytosol)
   Genes: Ir9_Mm_00811
   MetaNetX MNXR97240

21. Fatty-acid-CoA thioesterase (octadecenoate) (FACOAE181)
   H2O + Octadecenoyl-CoA (n-C18:1CoA) -> Coenzyme A + H+ + Octadecenoate (n-C18:1)  (cytosol)
   MetaNetX MNXR99134

22. 2-acyl-glycerophospho-ethanolamine acyltransferase (n-C18:1) (2AGPEAT181)
   2-Acyl-sn-glycero-3-phosphoethanolamine (n-C18:1) + ATP + Octadecenoate (n-C18:1) -> AMP + Phosphatidylethanolamine (dioctadec-11-enoyl, n-C18:1) + Diphosphate  (cytosol)
   MetaNetX MNXR94763

23. Fatty acid oxidation (octadecanoate) (FAO3)
   ATP + 9 Coenzyme A + 8 Flavin adenine dinucleotide oxidized + 8 H2O + 8 Nicotinamide adenine dinucleotide + Octadecanoate (n-C18:0) -> 9 Acetyl-CoA + AMP + 8 Flavin adenine dinucleotide reduced + 8 H+ + 8 Nicotinamide adenine dinucleotide - reduced + Diphosphate  (cytosol)
   MetaNetX MNXR99259

24. AAAN
   Acetaldehyde + Acetyl-CoA + H+ + Nicotinamide adenine dinucleotide - reduced <-> S-acetoin + Coenzyme A + Nicotinamide adenine dinucleotide  (cytosol)

25. AACT
   Acetyl-CoA + 2-Oxoglutarate + H2O + 2 H+ <-> Coenzyme A + 2 Hydroxybutane 1 2 4 tricarboxylate C7H7O7  (cytosol)

26. HCITI
   2 Hydroxybutane 1 2 4 tricarboxylate C7H7O7 <-> Homoisocitrate C7H7O7  (cytosol)

27. HICITD
   Homoisocitrate C7H7O7 + Nicotinamide adenine dinucleotide <-> 2 Oxoadipate + CO2 + 3 H+ + Nicotinamide adenine dinucleotide - reduced  (cytosol)

28. ODH2E
   2 Oxoadipate + Coenzyme A + Nicotinamide adenine dinucleotide -> CO2 + Glutaryl-CoA mitochondria + Nicotinamide adenine dinucleotide - reduced  (cytosol)
   Genes: Ir9_Mm_00634

29. GCDH
   Glutaryl-CoA mitochondria <-> Crotonoyl-CoA + CO2 + H+  (cytosol)

30. (3R)-3-Hydroxybutanoyl-CoA hydro-lyase (HBCHLR), EC 4.2.1.55
   (R)-3-Hydroxybutyryl-CoA <-> Crotonoyl-CoA + H2O  (cytosol)
   MetaNetX MNXR94890

31. Glutaryl CoAdihydrolipoamide S succinyltransferase (GLCOASYNT), EC 2.3.1.61
   S-Glutaryldihydrolipoamide + Coenzyme A <-> Dihydrolipoamide + Glutaryl-CoA mitochondria  (cytosol)
   Genes: Ir9_Mm_00634 or Ir9_Mm_00635
   MetaNetX MNXR100213

32. Pyruvate dehydrogenase (dihydrolipoamide dehydrogenase) reversible (PDHcr), EC 1.8.1.4
   Dihydrolipoamide + Nicotinamide adenine dinucleotide -> H+ + Lipoamide + Nicotinamide adenine dinucleotide - reduced  (cytosol)
   Genes: Ir9_Mm_00637 or Ir9_Mm_00746
   Rhea 33059, 33060; KEGG R01698; MetaNetX MNXR100066

33. Oxoglutarate dehydrogenase (lipoamide) (AKGDa), EC 1.2.4.2
   2-Oxoglutarate + H+ + Lipoamide <-> CO2 + S Succinyldihydrolipoamide  (cytosol)
   Genes: Ir9_Mm_00634
   MetaNetX MNXR95657

34. Oxoglutarate dehydrogenase (dihydrolipoamide S-succinyltransferase) (AKGDb), EC 2.3.1.61
   Coenzyme A + S Succinyldihydrolipoamide -> Dihydrolipoamide + Succinyl-CoA  (cytosol)
   Genes: Ir9_Mm_00635
   MetaNetX MNXR95656

35. ALAS
   Glycine + H+ + Succinyl-CoA <-> 5-Amino-4-oxopentanoate + CO2 + Coenzyme A  (cytosol)

36. Benzoylsuccinyl-CoA thiolase (BSCT)
   Coenzyme A + 4 H+ + O-Succinylbenzoyl-CoA <-> Benzoyl-CoA + Succinyl-CoA  (cytosol)
   MetaNetX MNXR96324

37. Succinyl:benzoate CoA transferase (SUCBZT1)
   Benzoate + 4 H+ + Succinyl-CoA <-> Benzoyl-CoA + Succinate  (cytosol)
   MetaNetX MNXR104614

38. 3 oxoacid CoA transferase  Succinyl CoA dehydrocarnitine (OCOAT4)
   3 dehydrocarnitine + Succinyl-CoA -> 3 dehydrocarnitine coenzyme A + Succinate  (cytosol)

39. Glycine betaine CoA C acetyltransferase (GLYBACT1r)
   Coenzyme A + 3 dehydrocarnitine coenzyme A <-> Acetyl-CoA + Glycine betaine coenzyme A  (cytosol)
   Genes: Ir9_Mm_01353

40. Acetyl-CoA C-acyltransferase (hexanoyl-CoA) (r) (ACACT3r), EC 2.3.1.9
   Acetyl-CoA + Hexanoyl-CoA (n-C6:0CoA) <-> 3-Oxooctanoyl-CoA + Coenzyme A  (cytosol)
   MetaNetX MNXR95197

41. 3R  3 Hydroxyacyl CoANADP oxidoreductase (RHACOAR80), EC 1.1.1.36
   3-Oxooctanoyl-CoA + H+ + Nicotinamide adenine dinucleotide phosphate - reduced <-> (R)-Hydroxyoctanoyl-CoA + Nicotinamide adenine dinucleotide phosphate  (cytosol)
   Genes: Ir9_Mm_01355
   MetaNetX MNXR104024

42. 3 hydroxyacyl Coa dehydratase   3R  3 hydroxyoctanoyl CoA (RECOAH3)
   (R)-Hydroxyoctanoyl-CoA <-> H2O + Trans-Oct-2-enoyl-CoA  (cytosol)

43. Fatty acid synthase  n C80   lumped reaction (FAS80_L), EC 2.3.1.85
   Acetyl-CoA + 8 H+ + 3 Malonyl CoA + 6 Nicotinamide adenine dinucleotide phosphate - reduced -> 3 CO2 + 4 Coenzyme A + 2 H2O + 6 Nicotinamide adenine dinucleotide phosphate + Octanoate (n-C8:0)  (cytosol)
   Genes: Ir9_Mm_01356
   MetaNetX MNXR99416

44. Glucosamine-1-phosphate N-acetyltransferase (G1PACT), EC 2.3.1.157, 2.3.1.4
   Acetyl-CoA + D-Glucosamine 1-phosphate -> N-Acetyl-D-glucosamine 1-phosphate + Coenzyme A + H+  (cytosol)
   Genes: Ir9_Mm_00401
   MetaNetX MNXR99841

45. Phosphoacetylglucosamine mutase (ACGAMPM), EC 5.4.2.3
   N-Acetyl-D-glucosamine 6-phosphate <-> N-Acetyl-D-glucosamine 1-phosphate  (cytosol)
   MetaNetX MNXR95250

46. UDP-N-acetylglucosamine diphosphorylase (UAGDP), EC 2.7.7.23
   N-Acetyl-D-glucosamine 1-phosphate + H+ + UTP -> Diphosphate + UDP-N-acetyl-D-glucosamine  (cytosol)
   Genes: Ir9_Mm_00401
   MetaNetX MNXR105033

47. UDP-N-acetylglucosamine 1-carboxyvinyltransferase (UAGCVT_1)
   Phosphoenolpyruvate + UDP-N-acetyl-D-glucosamine -> Phosphate + UDP-N-acetyl-3-O-(1-carboxyvinyl)-D-glucosamine  (cytosol)
   Genes: Ir9_Mm_01009

48. UAGHD
   H+ + Nicotinamide adenine dinucleotide - reduced + UDP-N-acetyl-3-O-(1-carboxyvinyl)-D-glucosamine -> Nicotinamide adenine dinucleotide + UDP-N-acetylmuramate  (cytosol)
   Genes: Ir9_Mm_00473

49. UDP-N-acetylmuramate:L-alanyl-gamma-D-glutamyl-meso-diaminopimelate ligase (UM3PL)
   L-alanine-D-glutamate-meso-2,6-diaminoheptanedioate + ATP + UDP-N-acetylmuramate -> ADP + H+ + Phosphate + UDP-N-acetylmuramoyl-L-alanyl-D-gamma-glutamyl-meso-2,6-diaminopimelate  (cytosol)
   MetaNetX MNXR143440

50. UDP-N-acetylmuramoyl-L-alanyl-D-glutamyl-meso-2,6-diaminopimeloyl-D-alanyl-D-alanine synthetase (UGMDDS), EC 6.3.2.10
   D-Alanyl-D-alanine + ATP + UDP-N-acetylmuramoyl-L-alanyl-D-gamma-glutamyl-meso-2,6-diaminopimelate -> ADP + H+ + Phosphate + UDP-N-acetylmuramoyl-L-alanyl-D-glutamyl-meso-2,6-diaminopimeloyl-D-alanyl-D-alanine  (cytosol)
   Genes: Ir9_Mm_00018
   MetaNetX MNXR105094

51. Phospho-N-acetylmuramoyl-pentapeptide-transferase (meso-2,6-diaminopimelate) (PAPPT3), EC 2.7.8.13
   Undecaprenyl phosphate + UDP-N-acetylmuramoyl-L-alanyl-D-glutamyl-meso-2,6-diaminopimeloyl-D-alanyl-D-alanine -> Undecaprenyl-diphospho-N-acetylmuramoyl-L-alanyl-D-glutamyl-meso-2,6-diaminopimeloyl-D-alanyl-D-alanine + UMP  (cytosol)
   Genes: Ir9_Mm_00960
   MetaNetX MNXR102373

52. B-ketoacyl synthetase (octadecanoate) (KAS13), EC 2.3.1.41
   Acetyl-CoA + 23 H+ + 8 Malonyl CoA + 16 Nicotinamide adenine dinucleotide phosphate - reduced -> 8 CO2 + 9 Coenzyme A + 7 H2O + 16 Nicotinamide adenine dinucleotide phosphate + Octadecanoate (n-C18:0)  (cytosol)
   Genes: (Ir9_Mm_01185 and Ir9_Mm_01270 and Ir9_Mm_01271) or (Ir9_Mm_00754 and Ir9_Mm_01117 and Ir9_Mm_01270 and Ir9_Mm_01271)
   MetaNetX MNXR100911

53. B-ketoacyl synthetase (n-C18:1) (KAS17)
   Acetyl-CoA + 22 H+ + 8 Malonyl CoA + 15 Nicotinamide adenine dinucleotide phosphate - reduced -> 8 CO2 + 9 Coenzyme A + 7 H2O + 15 Nicotinamide adenine dinucleotide phosphate + Octadecenoate (n-C18:1)  (cytosol)
   Genes: (Ir9_Mm_01185 and Ir9_Mm_01270 and Ir9_Mm_01271) or (Ir9_Mm_00754 and Ir9_Mm_01117 and Ir9_Mm_01270 and Ir9_Mm_01271)
   MetaNetX MNXR100915

54. B-ketoacyl synthetase (n-C14:0) (KAS2), EC 2.3.1.41
   Acetyl-CoA + 17 H+ + 6 Malonyl CoA + 12 Nicotinamide adenine dinucleotide phosphate - reduced -> 6 CO2 + 7 Coenzyme A + 5 H2O + 12 Nicotinamide adenine dinucleotide phosphate + Tetradecanoate (n-C14:0)  (cytosol)
   Genes: (Ir9_Mm_01185 and Ir9_Mm_01270 and Ir9_Mm_01271) or (Ir9_Mm_00754 and Ir9_Mm_01117 and Ir9_Mm_01270 and Ir9_Mm_01271)
   MetaNetX MNXR100917

55. Fatty acid synthase  n C161 (FAS161)
   4 H+ + Malonyl CoA + 3 Nicotinamide adenine dinucleotide phosphate - reduced + O2 + Tetradecanoate (n-C14:0) -> CO2 + Coenzyme A + 3 H2O + Hexadecenoate (n-C16:1) + 3 Nicotinamide adenine dinucleotide phosphate  (cytosol)
   Genes: Ir9_Mm_01356
   MetaNetX MNXR99400

56. FAO11
   ATP + 8 Coenzyme A + 6 Flavin adenine dinucleotide oxidized + 7 H2O + Hexadecenoate (n-C16:1) + 7 Nicotinamide adenine dinucleotide -> 8 Acetyl-CoA + AMP + 6 Flavin adenine dinucleotide reduced + 7 H+ + 7 Nicotinamide adenine dinucleotide - reduced + Diphosphate  (cytosol)
   MetaNetX MNXR99247

57. B-ketoacyl synthetase (n-C16:1) (KAS7)
   Acetyl-CoA + 19 H+ + 7 Malonyl CoA + 13 Nicotinamide adenine dinucleotide phosphate - reduced -> 7 CO2 + 8 Coenzyme A + 6 H2O + Hexadecenoate (n-C16:1) + 13 Nicotinamide adenine dinucleotide phosphate  (cytosol)
   Genes: (Ir9_Mm_01185 and Ir9_Mm_01270 and Ir9_Mm_01271) or (Ir9_Mm_00754 and Ir9_Mm_01117 and Ir9_Mm_01270 and Ir9_Mm_01271)
   MetaNetX MNXR100923

58. B-ketoacyl synthetase (palmitate, n-C16:0) (KAS8), EC 2.3.1.41, 2.3.1.85
   Acetyl-CoA + 20 H+ + 7 Malonyl CoA + 14 Nicotinamide adenine dinucleotide phosphate - reduced -> 7 CO2 + 8 Coenzyme A + 6 H2O + Hexadecanoate (n-C16:0) + 14 Nicotinamide adenine dinucleotide phosphate  (cytosol)
   Genes: (Ir9_Mm_00754 and Ir9_Mm_01270 and Ir9_Mm_01271) or (Ir9_Mm_01185 and Ir9_Mm_01270 and Ir9_Mm_01271)
   MetaNetX MNXR100924

59. Fatty acid synthase  n C181 (FAS181)
   4 H+ + Hexadecanoate (n-C16:0) + Malonyl CoA + 3 Nicotinamide adenine dinucleotide phosphate - reduced + O2 -> CO2 + Coenzyme A + 3 H2O + 3 Nicotinamide adenine dinucleotide phosphate + Octadecenoate (n-C18:1)  (cytosol)
   Genes: Ir9_Mm_01356
   MetaNetX MNXR99406

60. Glycine betaine CoA thioesterase (GLYBCOAT)
   Glycine betaine coenzyme A + H2O -> Coenzyme A + Glycine betaine + H+  (cytosol)

61. OGDE1
   2 Oxoadipate + Lipoamide + H+ -> S-Glutaryldihydrolipoamide + CO2  (cytosol)
   Genes: Ir9_Mm_00634

62. 2 Oxoadipatelipoamde 2 oxidoreductase decarboxylating and acceptor succinylating (OXOADLR), EC 1.2.4.2
   2 Oxoadipate + H+ + Lipoamide -> S-Glutaryldihydrolipoamide + CO2  (cytosol)
   Genes: Ir9_Mm_00635
   MetaNetX MNXR102246

63. Acyl-phosphate:glycerol-3-phosphate acyltransferase (C12:0) (APG3PAT120)
   Dodecanoly-phosphate (n-C12:0) + Glycerol 3-phosphate -> 1-dodecanoyl-sn-glycerol 3-phosphate + H+ + Phosphate  (cytosol)
   Genes: Ir9_Mm_00268
   MetaNetX MNXR95869

64. 1-tetradecanoyl-sn-glycerol 3-phosphate O-acyltransferase (n-C12:0) (AGPAT120), EC 2.3.1.51
   1-dodecanoyl-sn-glycerol 3-phosphate + Dodecanoyl-ACP (n-C12:0ACP) -> Acyl carrier protein + 1,2-didodecanoyl-sn-glycerol 3-phosphate  (cytosol)
   Genes: Ir9_Mm_00423
   MetaNetX MNXR95558

65. CDP-diacylglycerol synthetase (n-C12:0) (DASYN120), EC 2.7.7.41
   CTP + H+ + 1,2-didodecanoyl-sn-glycerol 3-phosphate -> CDP-1,2-didodecanoylglycerol + Diphosphate  (cytosol)
   MetaNetX MNXR97154

66. Phosphatidylglycerol synthase (n-C12:0) (PGSA120), EC 2.7.8.5
   CDP-1,2-didodecanoylglycerol + Glycerol 3-phosphate -> CMP + H+ + Phosphatidylglycerophosphate (didodecanoyl, n-C12:0)  (cytosol)
   Genes: Ir9_Mm_01306
   MetaNetX MNXR102589

67. Phosphatidylglycerol phosphate phosphatase (n-C14:0) (PGPP120), EC 3.1.3.27
   H2O + Phosphatidylglycerophosphate (didodecanoyl, n-C12:0) -> Phosphatidylglycerol (didodecanoyl, n-C12:0) + Phosphate  (cytosol)
   Genes: Ir9_Mm_00870
   MetaNetX MNXR102560

68. Phosphatidylserine syntase (n-C12:0) (PSSA120), EC 2.7.8.8
   CDP-1,2-didodecanoylglycerol + L-Serine -> CMP + H+ + Phosphatidylserine (didodecanoyl, n-C12:0)  (cytosol)
   MetaNetX MNXR103266

69. Phosphatidylserine decarboxylase (n-C12:0) (PSD120), EC 4.1.1.65
   H+ + Phosphatidylserine (didodecanoyl, n-C12:0) -> CO2 + Phosphatidylethanolamine (didodecanoyl, n-C12:0)  (cytosol)
   Genes: Ir9_Mm_00756
   MetaNetX MNXR103229

70. Fatty acid biosynthesis (n-C14:1) (FASC141ACP)
   Dodecanoyl-ACP (n-C12:0ACP) + 2 H+ + Malonyl-[acyl-carrier protein] + Nicotinamide adenine dinucleotide phosphate - reduced -> Acyl carrier protein + CO2 + H2O + Nicotinamide adenine dinucleotide phosphate + Cis-tetradec-7-enoyl-[acyl-carrier protein] (n-C14:1)  (cytosol)
   Genes: Ir9_Mm_01356
   MetaNetX MNXR99417

71. 1-tetradec-7-enoyl-sn-glycerol 3-phosphate O-acyltransferase (n-C14:1) (AGPAT141), EC 2.3.1.51
   1-tetradec-7-enoyl-sn-glycerol 3-phosphate + Cis-tetradec-7-enoyl-[acyl-carrier protein] (n-C14:1) -> Acyl carrier protein + 1,2-ditetradec-7-enoyl-sn-glycerol 3-phosphate  (cytosol)
   Genes: Ir9_Mm_00423
   MetaNetX MNXR95560

72. CDP-diacylglycerol synthetase (n-C14:1) (DASYN141), EC 2.7.7.41
   CTP + H+ + 1,2-ditetradec-7-enoyl-sn-glycerol 3-phosphate -> CDP-1,2-ditetradec-7-enoylglycerol + Diphosphate  (cytosol)
   MetaNetX MNXR97156

73. Phosphatidylglycerol synthase (n-C14:1) (PGSA141)
   CDP-1,2-ditetradec-7-enoylglycerol + Glycerol 3-phosphate -> CMP + H+ + Phosphatidylglycerophosphate (ditetradec-7-enoyl, n-C14:1)  (cytosol)
   Genes: Ir9_Mm_01306
   MetaNetX MNXR102591

74. Phosphatidylglycerol phosphate phosphatase (n-C14:1) (PGPP141)
   H2O + Phosphatidylglycerophosphate (ditetradec-7-enoyl, n-C14:1) -> Phosphatidylglycerol (ditetradec-7-enoyl, n-C14:1) + Phosphate  (cytosol)
   Genes: Ir9_Mm_00870
   MetaNetX MNXR102562

75. Phosphatidylserine syntase (n-C14:1) (PSSA141)
   CDP-1,2-ditetradec-7-enoylglycerol + L-Serine -> CMP + H+ + Phosphatidylserine (ditetradec-7-enoyl, n-C14:1)  (cytosol)
   MetaNetX MNXR103268

76. Phosphatidylserine decarboxylase (n-C14:1) (PSD141)
   H+ + Phosphatidylserine (ditetradec-7-enoyl, n-C14:1) -> CO2 + Phosphatidylethanolamine (ditetradec-7-enoyl, n-C14:1)  (cytosol)
   Genes: Ir9_Mm_00756
   MetaNetX MNXR103231

77. Glycerol-3-phosphate acyltransferase (C14:1) (G3PAT141), EC 2.3.1.15
   Glycerol 3-phosphate + Cis-tetradec-7-enoyl-[acyl-carrier protein] (n-C14:1) -> 1-tetradec-7-enoyl-sn-glycerol 3-phosphate + Acyl carrier protein  (cytosol)
   Genes: Ir9_Mm_00993
   MetaNetX MNXR99856

78. Glycerol-3-phosphate acyltransferase (C12:0) (G3PAT120), EC 2.3.1.15
   Dodecanoyl-ACP (n-C12:0ACP) + Glycerol 3-phosphate -> 1-dodecanoyl-sn-glycerol 3-phosphate + Acyl carrier protein  (cytosol)
   Genes: Ir9_Mm_00993 or Ir9_Mm_01118
   MetaNetX MNXR99854

79. Acyl-phosphate:glycerol-3-phosphate acyltransferase (C16:1) (APG3PAT161)
   Glycerol 3-phosphate + Hexadecanoyl-phosphate (n-C16:1) -> 1-hexadec-9-enoyl-sn-glycerol 3-phosphate + H+ + Phosphate  (cytosol)
   Genes: Ir9_Mm_00268
   MetaNetX MNXR95873

80. 1-hexadec-7-enoyl-sn-glycerol 3-phosphate O-acyltransferase (n-C16:1) (AGPAT161), EC 2.3.1.51
   1-hexadec-9-enoyl-sn-glycerol 3-phosphate + Cis-hexadec-9-enoyl-[acyl-carrier protein] (n-C16:1) -> Acyl carrier protein + 1,2-dihexadec-9-enoyl-sn-glycerol 3-phosphate  (cytosol)
   Genes: Ir9_Mm_00423
   MetaNetX MNXR95564

81. CDP-diacylglycerol synthetase (n-C16:1) (DASYN161), EC 2.7.7.41
   CTP + H+ + 1,2-dihexadec-9-enoyl-sn-glycerol 3-phosphate -> CDP-1,2-dihexadec-9-enoylglycerol + Diphosphate  (cytosol)
   MetaNetX MNXR97159

82. Phosphatidylglycerol synthase (n-C16:1) (PGSA161), EC 2.7.8.5
   CDP-1,2-dihexadec-9-enoylglycerol + Glycerol 3-phosphate -> CMP + H+ + Phosphatidylglycerophosphate (dihexadec-9-enoyl, n-C16:1)  (cytosol)
   Genes: Ir9_Mm_01306
   MetaNetX MNXR102594

83. Phosphatidylglycerol phosphate phosphatase (n-C16:1) (PGPP161), EC 3.1.3.27
   H2O + Phosphatidylglycerophosphate (dihexadec-9-enoyl, n-C16:1) -> Phosphatidylglycerol (dihexadec-9-enoyl, n-C16:1) + Phosphate  (cytosol)
   Genes: Ir9_Mm_00870
   MetaNetX MNXR102565

84. Phosphatidylserine syntase (n-C16:1) (PSSA161), EC 2.7.8.8
   CDP-1,2-dihexadec-9-enoylglycerol + L-Serine -> CMP + H+ + Phosphatidylserine (dihexadec-9-enoyl, n-C16:1)  (cytosol)
   MetaNetX MNXR103270

85. Phosphatidylserine decarboxylase (n-C16:1) (PSD161), EC 4.1.1.65
   H+ + Phosphatidylserine (dihexadec-9-enoyl, n-C16:1) -> CO2 + Phosphatidylethanolamine (dihexadec-9enoyl, n-C16:1)  (cytosol)
   Genes: Ir9_Mm_00756
   MetaNetX MNXR103233

86. Glycerol-3-phosphate acyltransferase (C16:1) (G3PAT161), EC 2.3.1.15
   Glycerol 3-phosphate + Cis-hexadec-9-enoyl-[acyl-carrier protein] (n-C16:1) -> 1-hexadec-9-enoyl-sn-glycerol 3-phosphate + Acyl carrier protein  (cytosol)
   Genes: Ir9_Mm_00993 or Ir9_Mm_01118
   MetaNetX MNXR99859

87. Acyl-phosphate:glycerol-3-phosphate acyltransferase (C14:1) (APG3PAT141)
   Glycerol 3-phosphate + Tetradecanoyl-phosphate (n-C14:1) -> 1-tetradec-7-enoyl-sn-glycerol 3-phosphate + H+ + Phosphate  (cytosol)
   Genes: Ir9_Mm_00268
   MetaNetX MNXR95871

88. 4-hydroxy-L-threonine aldolase (4HTHRA)
   4-Hydroxy-L-threonine <-> Glycolaldehyde + Glycine  (cytosol)

89. L amino acid ligase  L glycine L glycine (LAAL1)
   ATP + 2 Glycine -> ADP + Glycylglycine + H+ + Phosphate  (cytosol)
   MetaNetX MNXR100956

90. Hydrolysis of glycylycine for uptake (GLYGLYCNc)
   Glycylglycine + H2O -> 2 Glycine  (cytosol)
   Genes: Ir9_Mm_01083
   MetaNetX MNXR100345

91. Biomass reaction (Growth)
   0.000223 10-Formyltetrahydrofolate + 0.513689 L-Alanine + 0.000223 S-Adenosyl-L-methionine + 0.295792 L-Arginine + 0.241055 L-Asparagine + 0.241055 L-Aspartate + 54.1248 ATP + 0.005205 Calcium + 0.005205 Chloride + 0.000576 Coenzyme A + 0.0001 Co2+ + 0.133508 CTP + 0.000709 Copper + 0.09158 L-Cysteine + 0.026166 DATP + 0.027017 DCTP + 0.027017 DGTP + 0.026166 DTTP + 0.000223 Flavin adenine dinucleotide oxidized + 0.006715 Fe2+ + 0.007808 Iron (Fe3+) + 0.26316 L-Glutamine + 0.26316 L-Glutamate + 0.612638 Glycine + 0.215096 GTP + 48.6015 H2O + 0.094738 L-Histidine + 0.290529 L-Isoleucine + 0.195193 Potassium + 0.450531 L-Leucine + 0.343161 L-Lysine + 0.153686 L-Methionine + 0.008675 Magnesium + 0.000223 5,10-Methylenetetrahydrofolate + 0.000691 Manganese + 0.0001 Menaquinol 8 + 0.001831 Nicotinamide adenine dinucleotide + 0.000447 Nicotinamide adenine dinucleotide phosphate + 0.185265 L-Phenylalanine + 0.221055 L-Proline + 0.000223 Pyridoxal 5'-phosphate + 0.000223 Riboflavin C17H20N4O6 + 0.215792 L-Serine + 0.004338 Sulfate + 0.000223 5,6,7,8-Tetrahydrofolate + 0.000223 Thiamine diphosphate + 0.253687 L-Threonine + 0.056843 L-Tryptophan + 0.137896 L-Tyrosine + 0.1 Undecaprenyl-diphospho-N-acetylmuramoyl-(N-acetylglucosamine)-L-ala-D-glu-meso-2,6-diaminopimeloyl-D-ala-D-ala + 0.144104 UTP + 0.423162 L-Valine + 0.000341 Zinc -> 53.95 ADP + 53.95 H+ + 53.9457 Phosphate + 0.773903 Diphosphate  (cytosol)

92. 4-Hydroxy-L-threonine kinase (4HTHRK), EC 2.7.1
   4-Hydroxy-L-threonine + ATP -> ADP + H+ + O-Phospho-4-hydroxy-L-threonine  (cytosol)
   Rhea 28787, 28788; MetaNetX MNXR95023

93. Pyridoxine 5'-phosphate synthase (PDX5PS)
   1-deoxy-D-xylulose 5-phosphate + Nicotinamide adenine dinucleotide + O-Phospho-4-hydroxy-L-threonine -> CO2 + 2 H2O + H+ + Nicotinamide adenine dinucleotide - reduced + Pyridoxine 5'-phosphate + Phosphate  (cytosol)
   MetaNetX MNXR102439

94. Tetrapeptide L,D-carboxypeptidase (4PCP)
   L-alanine-D-glutamate-meso-2,6-diaminoheptanedioate-D-alanine + H2O -> L-alanine-D-glutamate-meso-2,6-diaminoheptanedioate + D-Alanine  (cytosol)
   Genes: Ir9_Mm_00313
   MetaNetX MNXR95049

95. Acetoacetyl CoA reductase (AACOAR_syn), EC 1.1.1.36
   Acetoacetyl-CoA + H+ + Nicotinamide adenine dinucleotide phosphate - reduced <-> (R)-3-Hydroxybutyryl-CoA + Nicotinamide adenine dinucleotide phosphate  (cytosol)
   Genes: Ir9_Mm_01355
   MetaNetX MNXR95135

96. Acyl-CoA dehydrogenase (tetradecanoyl-CoA) (ACOAD6), EC 1.3.99.3
   Nicotinamide adenine dinucleotide + Tetradecanoyl-CoA (n-C14:0CoA) <-> H+ + Nicotinamide adenine dinucleotide - reduced + Trans-Tetradec-2-enoyl-CoA  (cytosol)
   MetaNetX MNXR95315

97. 3-cis-2-trans-enoyl-CoA isomerase (CTECOAI6), EC 5.3.3.8
   Tetradecenoyl-CoA (n-C14:1CoA) <-> Trans-Tetradec-2-enoyl-CoA  (cytosol)
   MetaNetX MNXR96940

98. Aconitate hydratase (ACONT), EC 4.2.1.3
   Citrate <-> Isocitrate  (cytosol)
   Genes: Ir9_Mm_00197
   Rhea 10336, 10337; KEGG R01324; MetaNetX MNXR95384

99. ACTD_1
   Diacetyl + Nicotinamide adenine dinucleotide - reduced + H+ -> R Acetoin + Nicotinamide adenine dinucleotide  (cytosol)
   Genes: Ir9_Mm_01271

100. Adentylate kinase (GTP) (ADK3), EC 2.7.4.10, 2.7.4.4
   AMP + GTP <-> ADP + GDP  (cytosol)
   Genes: Ir9_Mm_00782
   Rhea 29863, 29864; MetaNetX MNXR95452

101. Adentylate kinase (ITP) (ADK4)
   AMP + ITP <-> ADP + IDP  (cytosol)
   Genes: Ir9_Mm_00782
   Rhea 29867, 29868; MetaNetX MNXR95453

102. N-Acetyl-D-glucosamine(anhydrous)N-Acetylmuramyl-tetrapeptide L,D-carboxypeptidase (AGM4PCP)
   N-Acetyl-D-glucosamine(anhydrous)N-Acetylmuramyl-tetrapeptide + H2O -> D-Alanine + N-Acetyl-D-glucosamine(anhydrous)N-Acetylmuramyl-tripeptide  (cytosol)
   Genes: Ir9_Mm_00313
   MetaNetX MNXR95547

103. N-Acetyl-D-glucosamine(anhydrous)N-Acetylmuramyl-tripeptide beta -1,4-N-acetylglucosaminidase (AGM3PH)
   N-Acetyl-D-glucosamine(anhydrous)N-Acetylmuramyl-tripeptide + H2O -> N-Acetyl-D-glucosamine + 1,6-anhydrous-N-Acetylmuramyl-tripeptide  (cytosol)
   Genes: Ir9_Mm_00859
   MetaNetX MNXR95544

104. Anhydrous-N-Acetylmuramyl-tripeptide amidase (AM3PA)
   1,6-anhydrous-N-Acetylmuramyl-tripeptide + H2O -> L-alanine-D-glutamate-meso-2,6-diaminoheptanedioate + 1,6-anhydrous-N-Acetylmuramate  (cytosol)
   MetaNetX MNXR95792

105. 1,6-anhydrous-N-Acetylmuramate kinase (ANHMK)
   1,6-anhydrous-N-Acetylmuramate + ATP + H2O -> N-acetylmuramate 6-phosphate + ADP + H+  (cytosol)
   Genes: Ir9_Mm_00472
   MetaNetX MNXR95840

106. N-Acetyl-D-glucosamine(anhydrous)N-Acetylmuramyl-tetrapeptide beta -1,4-N-acetylglucosaminidase (AGM4PH)
   N-Acetyl-D-glucosamine(anhydrous)N-Acetylmuramyl-tetrapeptide + H2O -> N-Acetyl-D-glucosamine + 1,6-anhydrous-N-Acetylmuramyl-tetrapeptide  (cytosol)
   Genes: Ir9_Mm_00859
   MetaNetX MNXR95548

107. Anhydrous-N-Acetylmuramyl-tetrapeptide L,D-carboxypeptidase (AM4PCP)
   1,6-anhydrous-N-Acetylmuramyl-tetrapeptide + H2O -> D-Alanine + 1,6-anhydrous-N-Acetylmuramyl-tripeptide  (cytosol)
   Genes: Ir9_Mm_00313
   MetaNetX MNXR95794

108. N-Acetyl-D-glucosamine(anhydrous)N-Acetylmuramyl beta -1,4-N-acetylglucosaminidase (AGMH)
   N-Acetyl-D-glucosamine(anhydrous)N-Acetylmuramic acid + H2O -> N-Acetyl-D-glucosamine + 1,6-anhydrous-N-Acetylmuramate  (cytosol)
   Genes: Ir9_Mm_00859
   MetaNetX MNXR95550

109. Alkaline phosphatase (ALKP), EC 3.1.3.1, 3.1.3.2
   Dihydroxyacetone phosphate + H2O -> Dihydroxyacetone + Phosphate  (cytosol)
   Genes: Ir9_Mm_01323
   Rhea 51728, 51729; KEGG R01010; MetaNetX MNXR95764

110. Fructose 6-phosphate aldolase (F6PA), EC 4.1.2
   D-Fructose 6-phosphate <-> Dihydroxyacetone + Glyceraldehyde 3-phosphate  (cytosol)
   Rhea 28002, 28003; MetaNetX MNXR99075

111. Transketolase (TKT1), EC 2.2.1.1
   Alpha-D-Ribose 5-phosphate + D-Xylulose 5-phosphate <-> Glyceraldehyde 3-phosphate + Sedoheptulose 7-phosphate  (cytosol)
   MetaNetX MNXR104868

112. AMP deaminase (AMPD2)
   AMP + H2O -> IMP + Ammonia  (cytosol)
   Genes: Ir9_Mm_01315

113. Aminopeptidase  Ala His (AMPTASEAH)
   L alaninylhistidine + H2O -> L-Alanine + L-Histidine  (cytosol)
   Genes: Ir9_Mm_01083

114. Alanine transaminase (ALATA_L2)
   L-Alanine + Pyridoxal 5'-phosphate -> Pyridoxamine 5'-phosphate + Pyruvate  (cytosol)
   Genes: Ir9_Mm_00364
   Rhea 30023, 30024; MetaNetX MNXR95699

115. P52O
   2-Oxoglutarate + Pyridoxamine 5'-phosphate -> D-Glutamate + Pyridoxal 5'-phosphate  (cytosol)

116. Dihydrodipicolinate synthase (DHDPS)
   L-Aspartate 4-semialdehyde + Pyruvate -> 2,3-Dihydrodipicolinate + 2 H2O + H+  (cytosol)
   Genes: Ir9_Mm_00185
   Rhea 14845, 14846; MetaNetX MNXR125801

117. Dihydrodipicolinate reductase (NADH) reversible (DHDPRx_r), EC 1.3.1.26
   2,3-Dihydrodipicolinate + H+ + Nicotinamide adenine dinucleotide - reduced -> Nicotinamide adenine dinucleotide + 2,3,4,5-Tetrahydrodipicolinate  (cytosol)
   Genes: Ir9_Mm_00186
   MetaNetX MNXR134417

118. Dihydrodipicolinate reductase (NADPH) (DHDPRy), EC 1.3.1.26
   2,3-Dihydrodipicolinate + H+ + Nicotinamide adenine dinucleotide phosphate - reduced -> Nicotinamide adenine dinucleotide phosphate + 2,3,4,5-Tetrahydrodipicolinate  (cytosol)
   Genes: Ir9_Mm_00186
   MetaNetX MNXR134418